Organism: Shigella flexneri

Regulator: Probable fructoselysine utilization operon transcriptional repressor, gene frlR (SF3393), UniProt Q83PX4
  Function: May regulate the transcription of the frlABCDR operon, involved in the utilization of fructoselysine and psicoselysine.
  Evidence for the pathway: by similarity

Sub-pathway: D-glucose 6-phosphate and lysine from fructoselysine
Step 1 of 2: Fructoselysine 6-kinase, gene frlD (SF3392), UniProt Q83JB1, EC 2.7.1.218
  N(6)-(D-fructosyl)-L-lysine + ATP = N(6)-(6-phospho-D-fructosyl)-L-lysine + ADP + H(+) [RHEA:28378]
  Evidence for the pathway: by similarity
Step 2 of 2: Fructoselysine 6-phosphate deglycase, gene frlB (SF3390), UniProt P0AC01, EC 3.5.-.-
  N(6)-(6-phospho-D-fructosyl)-L-lysine + H2O = D-glucose 6-phosphate + L-lysine [RHEA:28382]
  Function: Catalyzes the reversible conversion of fructoselysine 6-phosphate to glucose 6-phosphate and lysine. May function in a fructoselysine degradation pathway that allows S.flexneri to grow on fructoselysine or psicoselysine.
  Evidence for the pathway: by similarity

Pathway: fructoselysine degradation (carbohydrate metabolism) in Shigella flexneri.
